SynGO synapse annotation of Chrnb1
Organism: Mus musculus
Type: Gene Ontology causal activity model
Rationale: Fig.1 " Autoradiograph of a portion of an endplate labeled with 3H-alpha-bungarotoxin. Typically, the grains are distributed over the postjunctional folds" In muscle, alpha-bungarotoxin is a marker of the muscle type nAChR that consists of the α1β1εδ subunits in adult tissue and of the α1β1γδ subunits during fetal development (see attached review in the Additional literature section). 3H-alpha-bungarotoxin is regarded as a marker of all muscle type nAChR subunits. This paper studies adult mice and can be used to annotate all adult nAChR subunits.. Experimental description: "The Ultrastructural Localization and Quantitation of Cholinergic Receptors at the Mouse Motor Endplate "
Gene products: Chrnb1

Annotated activities:
1. activity of Chrnb1 [PMID 4781450]
   occurs in: postsynaptic specialization membrane (part of neuromuscular junction) [PMID 4781450]